# lysine demethylase 4A
Class: enzyme
Family: Histone demethylases
Genes: human KDM4A; mouse Kdm4a; rat Kdm4a

Ligands:
- KDM5 inhibitor N71 (inhibitor, inhibition; pIC50 5.3; human; PMID 30392349)
- ML324 (inhibitor, inhibition; pIC50 6.0; human; PMID 24260783)
- compound 6a [PMID: 18942826] (inhibitor, inhibition; pIC50 6.2; human; PMID 18942826)